Automatic matches of the figure's words to Homo sapiens gene names (unchecked): TLR4, JAK1, TYK2, MYD88, STAT2, STAT1, IRF9, IRF3

Caption: Schematic overview of IDO induction by H. ducreyi LOS. Engagement of TLR4 on the DC surface by H. ducreyi LOS activates MyD88-dependent and MyD88-independent signaling pathways. The MyD88-dependent pathway leads to the activation of MAPK (p38, JNK, and ERK) and NF-κB signals. The MyD88-independent pathway is mediated by TRIF, which activates IRF3 as well as MAPKs and NF-κB. Signaling through MAPKs and NF-κB leads to the expression of TNF-α, whereas activation of IRF3 (, ), MAPKs, and NF-κB is required for the expression of IFN-β. Secreted TNF-α and IFN-β bind to their cognate receptors, TNF receptor (TNFR) and IFNAR, via autocrine mechanisms to activate the MAPK and NF-κB and JAK-STAT signal pathways, respectively. The JAK-STAT signaling promotes the formation of the transcription factor complex ISGF3 (a heterotrimer of STAT1, STAT2, and IRF9). The cooperative activation of these pathways leads to transcriptional activation of the INDO gene, which encodes IDO, and the production of IDO protein.
Paper: Haemophilus ducreyi Lipooligosaccharides Induce Expression of the Immunosuppressive Enzyme Indoleamine 2,3-Dioxygenase via Type I Interferons and Tumor Necrosis Factor Alpha in Human Dendritic Cells. Wei Li, et al. Infect Immun. 2011 Aug;79(8):3338-3347. PMC3147552, F8
Pathway figure: Schematic overview of IDO induction by H
